MNXR102010: NADH oxidase

Reaction: NADH (MNXM10) + H(+) (MNXM1) + O2 (MNXM735438) = H2O2 (MNXM732620) + NAD(+) (MNXM8)
Mass and charge balanced.
Compounds:
- NADH (MNXM10; chebi:57945), C21H27N7O14P2, charge -2, SMILES NC(=O)C1=CN([C@@H]2O[C@H](COP(=O)([O-])OP(=O)([O-])OC[C@H]3O[C@@H](N4C=NC5=C4N=CN=C5N)[C@H](O)[C@@H]3O)[C@@H](O)[C@H]2O)C=CC1
- H(+) (MNXM1; mnx:PROTON), H, charge 1, SMILES [H+]
- O2 (MNXM735438; chebi:15379), O2, charge 0, SMILES O=O
- H2O2 (MNXM732620; chebi:16240), H2O2, charge 0, SMILES [H]OO[H]
- NAD(+) (MNXM8; chebi:57540), C21H26N7O14P2, charge -1, SMILES NC(=O)C1=CC=C[N+]([C@@H]2O[C@H](COP(=O)([O-])OP(=O)([O-])OC[C@H]3O[C@@H](N4C=NC5=C4N=CN=C5N)[C@H](O)[C@@H]3O)[C@@H](O)[C@H]2O)=C1
EC numbers: 1.11.1.6 (catalase); 1.14.13.225 (F-actin monooxygenase); 1.3.1.95 (acryloyl-CoA reductase (NADH)); 1.6.3.1 (NAD(P)H oxidase (H2O2-forming)); 1.6.3.3 (NADH oxidase (H2O2-forming)); 1.6.99.3 (Deleted entry)

The same reaction in each source database:
- BiGG NOX (NADH oxidase): Hydrogen peroxide + Nicotinamide adenine dinucleotide = H+ + Nicotinamide adenine dinucleotide - reduced + O2 O2
- KEGG R07171 (NADH:oxygen oxidoreductase): NADH + H+ + Oxygen <=> NAD+ + Hydrogen peroxide
- MetaCyc RXN-14691: NADH + H+ + dioxygen => NAD+ + hydrogen peroxide
- Rhea 11264: NADH + O2 + H(+) = H2O2 + NAD(+)
- SABIO-RK 9073: NADH + H+ + O2 = NAD+ + H2O2
- ModelSEED rxn04957 (NADH:oxygen oxidoreductase; NAD(P)H oxidase; NAD(P)H:oxygen oxidoreductase; NADPH oxidase; R07171; THOX2; ThOX; dual oxidase; p138tox; thyroid NADPH oxidase; thyroid oxidase; thyroid oxidase 2): NADH + O2 + H+ = NAD + H2O2
- VMH NOX1: O2 + h + Nicotinamide adenine dinucleotide - reduced => Nicotinamide adenine dinucleotide + Hydrogen peroxide
